Compound: Deoxytubulosine
KEGG compound C11817

## Properties
  Formula: C29H37N3O2
  Exact mass: 459.2886
  Mol weight: 459.62

## Reactions
  Protoemetine + Tryptamine <=> Deoxytubulosine (R05895)
  Deoxytubulosine <=> Alangimarckine (R05896)

## Pathways
  Isoquinoline alkaloid biosynthesis (map00950)

## Classification
  Phytochemical compounds > Alkaloids > Alkaloids derived from tyrosine > Isoquinoline alkaloids

## Cross-references
  PubChem: 13981
  ChEBI: 4433
  KNApSAcK: C00026848
  J-GLOBAL: J419.042D
